NT5C3A substrates, human
Organism: Homo sapiens
Type: Gene Ontology causal activity model

Activities in causal order:
1. 5'-nucleotidase activity, enabled by NT5C3A [direct assay: PMID 11795870]
   input: cytidine 5'-monophosphate [PMID 11795870]
   occurs in: cytosol [PMID 11795870]
   part of: CMP catabolic process [PMID 11795870]
   provides input for step 2 (CDA cytidine deaminase activity) [direct assay: PMID 11795870, PMID 7923172]
2. cytidine deaminase activity, enabled by CDA [direct assay: PMID 7923172]
   input: cytidine [PMID 7923172]
   occurs in: cytosol [PMID 7923172]
   part of: CMP catabolic process [PMID 7923172]
3. 5'-nucleotidase activity, enabled by NT5C3A [direct assay: PMID 11795870]
   input: 2'-deoxycytosine 5'-monophosphate [PMID 11795870]
   occurs in: cytosol [PMID 11795870]
   part of: dCMP catabolic process [PMID 11795870]
   provides input for step 4 (CDA cytidine deaminase activity) [direct assay: PMID 11795870, PMID 8812871]
4. cytidine deaminase activity, enabled by CDA [direct assay: PMID 8812871]
   input: 2'-deoxycytidine [PMID 8812871]
   occurs in: cytosol [PMID 8812871]
   part of: dCMP catabolic process [PMID 8812871]
5. 5'-nucleotidase activity, enabled by NT5C3A [direct assay: PMID 11795870]
   input: dTMP [PMID 11795870]
   occurs in: cytosol [PMID 11795870]
   part of: dTMP catabolic process [PMID 11795870]
6. 5'-nucleotidase activity, enabled by NT5C3A [direct assay: PMID 11795870]
   input: uridine 5'-monophosphate [PMID 11795870]
   occurs in: cytosol [PMID 11795870]
   part of: UMP catabolic process [PMID 11795870]
7. 5'-nucleotidase activity, enabled by NT5C3A [direct assay: PMID 11795870]
   input: dUMP [PMID 11795870]
   occurs in: cytosol [PMID 11795870]
   part of: dUMP catabolic process [PMID 11795870]

Gene products: CDA, NT5C3A